One subsystem of iCstr1116FB23 (BioModels MODEL2304270004), a genome-scale metabolic model of Corynebacterium striatum: 14 reactions and 12 genes.

1. Dihydroxy-acid dehydratase (2,3-dihydroxy-3-methylbutanoate), EC 4.2.1.9
   (R)-2,3-Dihydroxy-3-methylbutanoate -> 3-Methyl-2-oxobutanoate + H2O  (default)
   Genes: I6I73_02070

2. 2-isopropylmalate synthase, EC 2.3.3.13
   3-Methyl-2-oxobutanoate + Acetyl-CoA + H2O -> 3-Carboxy-3-hydroxy-4-methylpentanoate + CoA + H+  (default)
   Genes: I6I73_06710

3. 2-isopropylmalate hydratase, EC 4.2.1.33
   2-Isopropylmaleate + H2O <-> 3-Carboxy-3-hydroxy-4-methylpentanoate  (default)
   Genes: I6I73_01905 and I6I73_01910

4. Valine transaminase, EC 2.6.1.42, 2.6.1.6
   2-Oxoglutarate + L-Valine <-> 3-Methyl-2-oxobutanoate + L-Glutamate  (default)
   Genes: I6I73_11460

5. Valine-pyruvate aminotransferase, EC 2.6.1.66
   3-Methyl-2-oxobutanoate + L-Alanine <-> Pyruvate + L-Valine  (default)
   Genes: I6I73_05035

6. 2-aceto-2-hydroxybutanoate synthase, EC 2.2.1.6
   2-Oxobutanoate + H+ + Pyruvate -> (S)-2-Aceto-2-hydroxybutanoate + CO2  (default)
   Genes: I6I73_02055 or I6I73_02060 or I6I73_04325

7. Acetolactate synthase, EC 2.2.1.6
   H+ + 2 Pyruvate -> (S)-2-Acetolactate + CO2  (default)
   Genes: I6I73_04325 or (I6I73_02055 and I6I73_02060)

8. Isoleucine transaminase, EC 2.6.1.42
   2-Oxoglutarate + L-Isoleucine <-> (S)-3-Methyl-2-oxopentanoate + L-Glutamate  (default)
   Genes: I6I73_11460

9. Leucine transaminase, EC 2.6.1.42, 2.6.1.6, 2.6.1.67
   2-Oxoglutarate + L-Leucine <-> 4-Methyl-2-oxopentanoate + L-Glutamate  (default)
   Genes: I6I73_11460

10. Dihydroxy-acid dehydratase (2,3-dihydroxy-3-methylpentanoate), EC 4.2.1.9
   (R)-2,3-Dihydroxy-3-methylpentanoate -> (S)-3-Methyl-2-oxopentanoate + H2O  (default)
   Genes: I6I73_02070

11. 3-isopropylmalate dehydrogenase, EC 1.1.1.85
   3-Carboxy-2-hydroxy-4-methylpentanoate + NAD+ -> 3-Carboxy-4-methyl-2-oxopentanoate + H+ + NADH  (default)
   Genes: I6I73_02025

12. 2-Oxo-4-methyl-3-carboxypentanoate decarboxylation, EC 1.1.1.85
   3-Carboxy-4-methyl-2-oxopentanoate + H+ -> 4-Methyl-2-oxopentanoate + CO2  (default)
   Genes: none (spontaneous)

13. 3-isopropylmalate dehydratase, EC 4.2.1.33
   3-Carboxy-2-hydroxy-4-methylpentanoate <-> 2-Isopropylmaleate + H2O  (default)
   Genes: I6I73_01905 and I6I73_01910

14. L-threonine deaminase, EC 4.3.1.19
   L-Threonine -> 2-Oxobutanoate + Ammonium  (default)
   Genes: I6I73_11770 or I6I73_00265

Subsystem: Valine, leucine and isoleucine biosynthesis